Reaction: (2E,6Z,9Z,12Z,15Z,18Z)-tetracosahexaenoyl-CoA + H2O = (6Z,9Z,12Z,15Z,18Z)-3-Hydroxytetracosapenta-6,9,12,15,18-enoyl-CoA
Mass and charge balanced.
Compounds:
- (2E,6Z,9Z,12Z,15Z,18Z)-tetracosahexaenoyl-CoA (MNXM1103767; chebi:76364), C45H66N7O17P3S, charge -4, SMILES CCCCC/C=C\C/C=C\C/C=C\C/C=C\C/C=C\CC/C=C/C(=O)SCCNC(=O)CCNC(=O)[C@H](O)C(C)(C)COP(=O)([O-])OP(=O)([O-])OC[C@H]1O[C@@H](N2C=NC3=C2N=CN=C3N)[C@H](O)[C@@H]1OP(=O)([O-])[O-]
- H2O (WATER; mnx:WATER), H2O, charge 0, SMILES [H]O[H]
- (6Z,9Z,12Z,15Z,18Z)-3-Hydroxytetracosapenta-6,9,12,15,18-enoyl-CoA (MNXM730604; seedM:cpd15094), C45H68N7O18P3S, charge -4, SMILES CCCCC/C=C\C/C=C\C/C=C\C/C=C\C/C=C\CCC(O)CC(=O)SCCNC(=O)CCNC(=O)[C@H](O)C(C)(C)COP(=O)([O-])OP(=O)([O-])OC[C@H]1O[C@@H](N2C=NC3=C(N)N=CN=C32)[C@H](O)[C@@H]1OP(=O)([O-])[O-]

The same reaction in each source database:
- ModelSEED: (6Z,9Z,12Z,15Z,18Z)-3-Hydroxytetracosapenta-6,9,12,15,18-enoyl-CoA = H2O + (2E,6Z,9Z,12Z,15Z,18Z)-Tetracosahexa-2,6,9,12,15,18-enoyl-CoA

Names: R07951
EC numbers: 4.2.1.-
Source identifiers: ModelSEED rxn07741
MetaNetX MNXR150116
